Organism: Homo sapiens

Regulation collected from pathway and interaction resources:
- PRKCA (Protein kinase C alpha type) activates [this gene product] [HPRD, PhosphoNetworks, PhosphoPoint, PhosphoSite, SIGNOR, iPTMnet, phosphoELM; PMID 12359212]
- Phosphorylation at Thr10 by PRKCA [HPRD, KEA, SIGNOR, phosphoELM; PMID 12359212]
- Binding partners, no direction known: ZDHHC17 [IntAct, Lit-BM-17; PMID 24705354]

Intercellular roles and location: cell surface, intracellular, plasma membrane, receptor, transmembrane

Target: GPM6A
Identifier: P51674
Protein name: Neuronal membrane glycoprotein M6-a